# RalGAP1
Type: complex
Organism: Homo sapiens
Identifier: SIGNOR-C468
Members: RALGAPA1, RALGAPB

Targets:
RalGAP1 (complex) down-regulates the activity of RALA as a guanine nucleotide exchange factor. PMID 21148297